Ligand: SERPINA5
Organism: Homo sapiens
Protein name: Plasma serine protease inhibitor

Receptors in cell-cell communication lists:
KLK3 (Prostate-specific antigen): listed by NicheNet v2
PROC (Vitamin K-dependent protein C): listed by NicheNet v2
THBD (Thrombomodulin): listed by NicheNet v2